conserved hypothetical protein (PA0666)

Organism: Pseudomonas aeruginosa PAO1
Location: Cytoplasmic
General function: amino sugar metabolic process, peptidoglycan turnover
Specific function: phosphotransferase activity, alcohol group as acceptor, ATP binding

Gene Ontology
Function: phosphotransferase activity, alcohol group as acceptor; ATP binding
Process: amino sugar metabolic process; peptidoglycan turnover